Pathway: phosphatidylethanolamine biosynthesis
Organism: Nitrosomonas europaea (strain ATCC 19718 / CIP 103999 / KCTC 2705 / NBRC 14298)

Class: Phospholipid metabolism

Sub-pathway: phosphatidylethanolamine from CDP-diacylglycerol
Step 2 of 2: Phosphatidylserine decarboxylase proenzyme, gene psd (NE1322), UniProt Q82UZ4, EC 4.1.1.65
  a 1,2-diacyl-sn-glycero-3-phospho-L-serine + H(+) = a 1,2-diacyl-sn-glycero-3-phosphoethanolamine + CO2 [RHEA:20828]
  Cofactors: pyruvate
  Location: Cell membrane; Peripheral membrane protein
  Function: Catalyzes the formation of phosphatidylethanolamine (PtdEtn) from phosphatidylserine (PtdSer).
  Evidence for the pathway: by sequence model
